An enzyme class
Reactions measured:
- NAD+ + Prephenate <-> NADH + H+ + CO2 + 3-(4-Hydroxyphenyl)pyruvate

EC 1.3.1.12, prephenate dehydrogenase (SABIO-RK enzyme)
Other names: prephenate:NAD+ oxidoreductase (decarboxylating); hydroxyphenylpyruvate synthase; chorismate mutase---prephenate dehydrogenase
Class: Oxidoreductases > Acting on the CH-CH group of donors > With NAD(+) or NADP(+) as acceptor